MNXR168029: reaction in the MetaNetX namespace

Reaction: a 1-O-(1Z-alkenyl)-sn-glycero-3-phosphate + H2O = 1-O-(1Z-alkenyl)-sn-glycerol + phosphate
Not balanced or not checked.
Compounds:
- a 1-O-(1Z-alkenyl)-sn-glycero-3-phosphate (MNXM1107813; chebi:77283), C5H8O6P*, charge -2, SMILES [*]/C=C\OC[C@@H](O)COP(=O)([O-])[O-]
- H2O (WATER; mnx:WATER), H2O, charge 0, SMILES [H]O[H]
- 1-O-(1Z-alkenyl)-sn-glycerol (MNXM1107817; chebi:77297), C5H9O3*, charge 0, SMILES [*]/C=C\OC[C@@H](O)CO
- phosphate (MNXM9; chebi:43474), HO4P, charge -2, SMILES [H]OP(=O)([O-])[O-]

The same reaction in each source database:
- Rhea 41636: a 1-O-(1Z-alkenyl)-sn-glycero-3-phosphate + H2O = 1-O-(1Z-alkenyl)-sn-glycerol + phosphate
